Virtual Cell model, repository spatialnimbios/testcases: Reversible 3D kon 14.76 with spatial

cloned from '3D Irreversible Binding - Diffusion Controlled - 08022017' owned by user osmanjhuedu
cloned from 'CSHL 2012 Exercise 7' owned by user ion
cloned from 'CSH_2010_circadian_clock_ODEonly' owned by user les
cloned from 'CSH_2010_circadian_clock' owned by user boris
Minimal model of circadian clock, Vilar et al., PNAS (2002)

Compartments: EC; cell

Species
- A [cell]: initial 100000
- B [cell]: initial 100000
- C [cell]: initial 0

Reactions
1. r0: A [cell] + B [cell] <=> C [cell]
   rate = (((Kf * A) * B) - (Kr * C))
   with Kf = 14.76 s-1.uM-1, Kr = 0.02451 s-1
   in cell

Parameters
common_delta_A = 1 s-1